# 2-(4-morpholinyl)-6-(1-thianthrenyl)-4-pyranone
Type: chemical
Organism: Homo sapiens
Identifier: CHEBI:91372

Targets:
1. 2-(4-morpholinyl)-6-(1-thianthrenyl)-4-pyranone (chemical) down-regulates ATM by chemical inhibition. Other, PMID 15604286